MNXR109702: acylamide aminohydrolase

Reaction: benzamide + H2O = benzoate + NH4(+)
Mass and charge balanced.
Compounds:
- benzamide (MNXM1092627; chebi:28179), C7H7NO, charge 0, SMILES NC(=O)C1=CC=CC=C1
- H2O (WATER; mnx:WATER), H2O, charge 0, SMILES [H]O[H]
- benzoate (MNXM217; chebi:16150), C7H5O2, charge -1, SMILES O=C([O-])C1=CC=CC=C1
- NH4(+) (MNXM729302; chebi:28938), H4N, charge 1, SMILES [H][N+]([H])([H])[H]
EC numbers: 3.5.1.4 (amidase)

The same reaction in each source database:
- KEGG R05590 (acylamide aminohydrolase): Benzamide + H2O <=> Benzoate + Ammonia
- ModelSEED rxn03869 (Acylamide aminohydrolase; R05590): H2O + Benzamide = NH3 + Benzoate
- VMH BZAMAH: Water + Benzamide => Ammonium + benzoate
